Pathway: tRNA modification
Organism: Dichelobacter nodosus (strain VCS1703A)

Class: tRNA modification

Member: tRNA-cytidine(32) 2-sulfurtransferase, gene ttcA (DNO_1088), UniProt A5EXQ4, EC 2.8.1.-
  cytidine(32) in tRNA + S-sulfanyl-L-cysteinyl-[cysteine desulfurase] + AH2 + ATP => 2-thiocytidine(32) in tRNA + L-cysteinyl-[cysteine desulfurase] + A + AMP + diphosphate + H(+) [RHEA:57048]
  Cofactors: Mg(2+), [4Fe-4S] cluster
  Location: Cytoplasm
  Function: Catalyzes the ATP-dependent 2-thiolation of cytidine in position 32 of tRNA, to form 2-thiocytidine (s(2)C32). The sulfur atoms are provided by the cysteine/cysteine desulfurase (IscS) system.
  Evidence for the pathway: by sequence model
